A KEGG ortholog group

Pathways
MAPK signaling pathway - fly (map04013)
Dorso-ventral axis formation (map04320)
Transcriptional misregulation in cancer (map05202)

Diseases
Acute myeloid leukemia (H00003)
Thrombocytopenia (THC) (H00978)

Functional classification
KEGG Orthology (KO) > Brite Hierarchies > Protein families: genetic information processing > Transcription factors
Transcription factors > Eukaryotic type > Helix-turn-helix > Tryptophan clusters Ets-type

Name of this ortholog: ETS translocation variant 6/7
KEGG ortholog K03211
Symbol: ETV6_7, yan

Genes in model organisms
Homo sapiens (human): ETV6, ETV7
Mus musculus (house mouse): Etv6
Drosophila melanogaster (fruit fly): aop
Rattus norvegicus (rat): Etv6
Danio rerio (zebrafish): etv7, etv6

References
Lai ZC and Rubin GM. Negative control of photoreceptor development in Drosophila by the product of the yan gene, an ETS domain protein. Cell 70:609-20 (1992) PMID:1505027
